A KEGG ortholog group

## Pathways
- Cholesterol metabolism (map04979)
- Amyotrophic lateral sclerosis (map05014)
- Pathways of neurodegeneration - multiple diseases (map05022)

## Diseases
- Amyotrophic lateral sclerosis (ALS) (H00058)
- Spinal muscular atrophy (H00455)

## Functional classification
- KEGG Orthology (KO) > Brite Hierarchies > Protein families: genetic information processing > Membrane trafficking
- Membrane trafficking > Autophagy > ER-phagy > Other ER-phagy associated proteins
- Membrane trafficking > Autophagy > Other autophagy associated proteins > ER-mitochondria tethering complex

This ortholog is vesicle-associated membrane protein-associated protein B.
KEGG ortholog K10707
Symbol: VAPB, ALS8

## Genes in model organisms
- Homo sapiens (human): VAPB
- Mus musculus (house mouse): Vapb
- Caenorhabditis elegans (nematode): vpr-1
- Rattus norvegicus (rat): Vapb
- Danio rerio (zebrafish): vapb

## Cross-references
- TC: 9.B.17.1.1 1.R.1.1.1

## References
- De Vos KJ et al. VAPB interacts with the mitochondrial protein PTPIP51 to regulate calcium homeostasis. Hum Mol Genet 21:1299-311 (2012) doi:10.1093/hmg/ddr559
- Nishimura Y et al. Molecular cloning and characterization of mammalian homologues of vesicle-associated membrane protein-associated (VAMP-associated) proteins. Biochem Biophys Res Commun 254:21-6 (1999) PMID:9920726
